penicillin-binding protein A
KEGG ortholog K21465
Symbol: pbpA

Pathways
  Peptidoglycan biosynthesis (map00550)
  Metabolic pathways (map01100)

Functional classification
  KEGG Orthology (KO) > Brite Hierarchies > Protein families: metabolism > Peptidoglycan biosynthesis and degradation proteins
  Peptidoglycan biosynthesis and degradation proteins > Peptidoglycan biosynthesis and degradation > DD-Transpeptidase (Class B PBP)

Genes in model organisms
  Bacillus subtilis subsp. subtilis 168: pbpA

Cross-references
  COG: COG0768
  GO: 0008658

References
  Wei Y et al. Rod shape determination by the Bacillus subtilis class B penicillin-binding proteins encoded by pbpA and pbpH. J Bacteriol 185:4717-26 (2003) doi:10.1128/JB.185.16.4717-4726.2003
